Compound: Heme I
KEGG compound C22328

Reactions:
* Heme I + Acceptor + H2O <=> Hydroxyheme I + Reduced acceptor (R12682, EC 1.17.99.9)
